Organism: Clostridium tetani (strain Massachusetts / E88)

Sub-pathway: D-glyceraldehyde 3-phosphate and acetaldehyde from 2-deoxy-alpha-D-ribose 1-phosphate
Step 1 of 2: Phosphopentomutase, gene deoB (CTC_01389), UniProt Q894Z2, EC 5.4.2.7
  2-deoxy-alpha-D-ribose 1-phosphate = 2-deoxy-D-ribose 5-phosphate [RHEA:27658]
  alpha-D-ribose 1-phosphate = D-ribose 5-phosphate [RHEA:18793]
  Cofactors: Mn(2+)
  Location: Cytoplasm
  Function: Isomerase that catalyzes the conversion of deoxy-ribose 1-phosphate (dRib-1-P) and ribose 1-phosphate (Rib-1-P) to deoxy-ribose 5-phosphate (dRib-5-P) and ribose 5-phosphate (Rib-5-P), respectively.
  Evidence for the pathway: by sequence model
Step 2 of 2: Deoxyribose-phosphate aldolase, gene deoC (CTC_01994), UniProt Q892U4, EC 4.1.2.4
  2-deoxy-D-ribose 5-phosphate = D-glyceraldehyde 3-phosphate + acetaldehyde [RHEA:12821]
  Location: Cytoplasm
  Function: Catalyzes a reversible aldol reaction between acetaldehyde and D-glyceraldehyde 3-phosphate to generate 2-deoxy-D-ribose 5-phosphate.
  Evidence for the pathway: by sequence model

Pathway: 2-deoxy-D-ribose 1-phosphate degradation (carbohydrate degradation) in Clostridium tetani (strain Massachusetts / E88).
